Pathway figure: Twenty unique mutations were found in four late-acting genes in the ergosterol biosysnthesis pathway
Paper: Parallel Genetic Changes and Nonparallel Gene–Environment Interactions Characterize the Evolution of Drug Resistance in Yeast. Aleeza C. Gerstein, et al. Genetics. 2012 Sep;192(1):241-252. PMC3430539, Figure 1
Automatic matches of the figure's words to Homo sapiens gene names (unchecked): LARGE1, ERG, MAP6

Caption: Twenty unique mutations were found in four late-acting genes in the ergosterol biosysnthesis pathway. Each arrow represents one gene in the pathway that converts squalene to ergosterol. See for detailed information on the genetic nature of each mutation.
